# prepilin peptidase dependent protein D
KEGG ortholog K02682
Symbol: ppdD

## Functional classification
KEGG Orthology (KO) > Brite Hierarchies > Protein families: signaling and cellular processes > Secretion system
Secretion system > Type II secretion system > Type IVa pilus homolog protein

## Genes in model organisms
Escherichia coli K-12 MG1655: ppdD

## Cross-references
COG: COG2165
